MNXR174254: endodeoxyribonuclease IV (phage T4-induced)

Reaction: a 28S rRNA containing an apurinic site = AP site removed from DNA
Not balanced or not checked.
EC numbers: 3.1.21.2 (deoxyribonuclease IV)

The same reaction in each source database:
- ModelSEED rxn17815 (endodeoxyribonuclease IV (phage T4-induced); 3.1.21.2-RXN.c; DNA-adenine-transferase; E. coli endonuclease IV; Escherichia coli endonuclease II; deoxriboendonuclease (misleading); deoxyribonuclease IV (phage-T4-induced); endodeoxyribonuclease (misleading); endonuclease II; redoxyendonuclease): AP-Site-Created = AP site removed from DNA
